# PF-03882845
Type: synthetic organic

Targets:
1. Androgen receptor [AR] (antagonist; pIC50 5.1; human; PMID 24738581)
2. Mineralocorticoid receptor [NR3C2] (antagonist, selective; pIC50 8.0; human; PMID 24738581)
3. Progesterone receptor [PGR] (antagonist; pIC50 6.4; human; PMID 24738581)